Organism: Mus musculus
Assembly: Heterotrimer.

Components:
Lamc1 (Laminin subunit gamma-1, UniProt P02468), 1 copy
Lamb1 (Laminin subunit beta-1, UniProt P02469), 1 copy
Lama1 (Laminin subunit alpha-1, UniProt P19137), 1 copy

Evidence: biological system reconstruction evidence based on inference from background scientific knowledge used in manual assertion (ECO:0005547)
References: PMID 17453709

Complex: Laminin-111 complex
Complex Portal accession: CPX-3008
Also called: LM-111; Laminin-1 complex; EHS laminin

Major component of basment membranes which binds to cells via a high affinity, cell-surface receptor. Role in the attachment, migration and organization of cells into tissues during embryonic development by interacting with other extracellular matrix components. Found in the subendothelium of vascular vessels and mediates platelet adhesion under static and shear conditions.

Properties: Complex glycoprotein, consisting of three different polypeptide chains (alpha, beta, gamma), which are bound to each other by disulfide bonds into a cross-shaped molecule comprising one long and three short arms with globules at each end.

Gene Ontology: laminin-1 complex (GO:0005606); extracellular matrix structural constituent (GO:0005201); regulation of cell migration (GO:0030334); regulation of embryonic development (GO:0045995); regulation of cell adhesion (GO:0030155)